Dleu2, Smad3 mouse PMID:38291338
GO-CAM causal activity model. Organism: Mus musculus.
Gene products: Dleu2, Smad3

Steps, upstream to downstream:
1. activity of Dleu2 [direct assay, mutant phenotype: PMID 38291338]
   is causally upstream of or within immune system process [direct assay, mutant phenotype: PMID 38291338]
2. activity of Dleu2 [mutant phenotype: PMID 38291338]
   is causally upstream of or within regulatory T cell differentiation [mutant phenotype: PMID 38291338]
3. activity of Dleu2 [direct assay: PMID 38291338]
   occurs in: T cell [PMID 38291338]
4. activity of Dleu2 [mutant phenotype: PMID 38291338]
   is causally upstream of or within step 5 (protein-DNA complex assembly) [mutant phenotype: PMID 38291338]
5. protein-DNA complex assembly
   input: Smad3 [PMID 38291338]
6. activity of Dleu2 [direct assay: PMID 38291338]
   is causally upstream of or within step 7 (protein-DNA complex assembly) [direct assay: PMID 38291338]
7. protein-DNA complex assembly
   input: Smad3 [PMID 38291338]
8. protein binding, enabled by Dleu2 [physical interaction: PMID 38291338]
Other statements:
- Smad3 (part of protein-DNA complex) [direct assay: PMID 38291338]